Organism: Homo sapiens

Ligands in cell-cell communication lists:
- DA (made or released through degradation): listed by NeuronChatDB; Neurotransmitter
- Dopamine: listed by MEBOCOST; metabolite enzyme
- NE (made or released through degradation): listed by NeuronChatDB; Neurotransmitter
- Norepinephrine: listed by MEBOCOST; metabolite enzyme

Receptor: COMT
Protein name: Catechol O-methyltransferase